Reaction: D-alpha-phenylglycine + NH4(+) = D-Phenylglycine amide + H2O
Not balanced or not checked.
Compounds:
- D-alpha-phenylglycine (MNXM1371218; chebi:77399), C8H9NO2, charge 0, SMILES [NH3+][C@@H](C(=O)[O-])C1=CC=CC=C1
- NH4(+) (MNXM729302; chebi:28938), H4N, charge 1, SMILES [H][N+]([H])([H])[H]
- D-Phenylglycine amide (MNXM167575; sabiorkM:23228)
- H2O (WATER; mnx:WATER), H2O, charge 0, SMILES [H]O[H]

The same reaction in each source database:
- SABIO-RK: H2O + D-Phenylglycine amide = NH3 + D-Phenylglycine

Names: penicillin amidase
EC numbers: 3.5.1.11 (penicillin amidase)
Source identifiers: SABIO-RK 8117
MetaNetX MNXR133697
